Candidate Homo sapiens genes, from OCR of the figure and alias matching: CD40, TRAF3, TRAF2, RELB

Caption: Overview of the Noncanonical NF-κB signaling pathway. In the absence of a stimulus the critical kinase NIK is constitutively targeted for degradation by a ubiquitination complex containing TRAF2, TRAF3, cIAP1, and cIAP2. Upon receptor activation, NIK is stabilized, leading to IKKα activation and p100 processing to p52. RelB-p52 dimers then translocate to the nucleus and activate transcription.
Paper: Noncanonical NF-κB in Cancer. Matthew Tegowski, et al. Biomedicines. 2018 Jun;6(2):66. PMC6027307, F1
Pathway figure: Noncanonical NFKB signaling pathway
